# IL6R (interleukin 6 receptor)

Organism: Homo sapiens
Source: PhosphoSitePlus regulatory sites

Modified sites with a known effect (1):
- K401 ubiquitylation: LRALKEGkTSMHPPY | function: receptor internalization, induced; protein degradation | process: transcription, inhibited | note: In IL6R K401R and gp130 K849R mutants, IL-6-induced transcription of downstream genes compared to wild-type receptors. | PMID 34785732

Protein type: Membrane protein, integral; Receptor, cytokine
UniProt: P08887
